Regulated entity: RNF213
Type: protein
Organism: Homo sapiens
Identifier: Q63HN8
Protein name: E3 ubiquitin-protein ligase RNF213

Curated causal relations that act on it:
1. Ub:E2 (complex: E2 conjugating enzyme, Ubiquitin) up-regulates the activity of RNF213 by ubiquitination.
  Evidence (PMID 34199813; Homo sapiens): The ubiquitination process is mediated sequentially by three classes of enzymes consisting of a Ub-activating enzyme E1, a Ub-conjugating enzyme E2, and a Ub ligase E3. Ub is first activated by E1 in an adenosine 5′-triphosphate (ATP)-dependent manner t